Organism: Homo sapiens

Receptors in cell-cell communication lists:
ADGRL1 (Adhesion G protein-coupled receptor L1): listed by CellChatDB v2, CellPhoneDB v5; ADGRL signalling; cell-cell contact; Signaling by Fibronectin; ligand-receptor; PMID 25728924, 34022279, 27091502, 35907405

Ligand: TENM4+FLRT1